Organism: Homo sapiens
Source: DisGeNet, disease

Members (108):
- ACE, ACOT1, ACOX1, ACSL1, ADRA1A, ADRB3, AGT, AIFM1, AOC3, ATF3, ATP2A2, ATP2A3, BAX, BCL2, BCL2L1, BDKRB1, CASP3, CAT, CAV1, CAV3, CCL20, CD68, CHRM2, CPT1A, CPT1B, CX3CL1, CYBA, CYBB, CYP1A1, EDN1, ESRRA, FAS, FGF21, FOXO3, GCK, GPAM, GPD2, GPX1, GSR, HK1, HMOX1, HSD11B1, IAPP, ICAM1, ID1, IFNG, IGF1, IL1B, IL6, INSR
- IRS1, IRS2, KCNJ11, LEP, LEPR, MAP3K5, MFGE8, MMP2, MMP9, MPO, MT-CO2, MT-ND1, NCF1, NEUROD1, NKX6-1, NOS2, NOS3, NQO1, PAX6, PCK1, PCSK2, PDK4, PDX1, PFKM, PKLR, PPARA, PPARG, PPARGC1A, PRKCA, PRKCD, PRKCE, PTGS2, RELA, REN, S100A6, S1PR2, S1PR4, S1PR5, SERPINE1, SIRT1, SLC2A2, SLC2A4, SLC9A1, SLC9A3, SNAP25, SOD1, SOD2, SREBF1, STS, TGFB1
- TIMP1, TIMP2, TNF, TNFRSF1A, TP53, UCP2, VEGFA, YWHAH

Category: Diabetes Mellitus, Experimental